Left side:
- sn-glycerol 3-phosphate [sn-glycerol 3-phosphate(2−)]: CHEBI:57597; formula C3H7O6P, charge -2; SMILES O=P([O-])([O-])OC[C@H](O)CO
- (9Z)-octadecenoyl-CoA [oleoyl-CoA(4−)]: CHEBI:57387; formula C39H64N7O17P3S, charge -4; SMILES CCCCCCCC/C=C\CCCCCCCC(=O)SCCNC(=O)CCNC(=O)[C@H](O)C(C)(C)COP(=O)([O-])OP(=O)([O-])OC[C@H]1O[C@@H](n2cnc3c(N)ncnc32)[C@H](O)[C@@H]1OP(=O)([O-])[O-]
Right side:
- 1-(9Z-octadecenoyl)-sn-glycero-3-phosphate [1-oleoyl-sn-glycero-3-phosphate(2−)]: CHEBI:74544; formula C21H39O7P, charge -2; SMILES CCCCCCCC/C=C\CCCCCCCC(=O)OC[C@@H](O)COP(=O)([O-])[O-]
- CoA [coenzyme A(4−)]: CHEBI:57287; formula C21H32N7O16P3S, charge -4; SMILES CC(C)(COP(=O)([O-])OP(=O)([O-])OC[C@H]1O[C@@H](n2cnc3c(N)ncnc32)[C@H](O)[C@@H]1OP(=O)([O-])[O-])[C@@H](O)C(=O)NCCC(=O)NCCS
Reaction SMILES (left to right): O=P([O-])([O-])OC[C@H](O)CO.CCCCCCCC/C=C\CCCCCCCC(=O)SCCNC(=O)CCNC(=O)[C@H](O)C(C)(C)COP(=O)([O-])OP(=O)([O-])OC[C@H]1O[C@@H](N2C=NC3=C2N=CN=C3N)[C@H](O)[C@@H]1OP(=O)([O-])[O-]>>CCCCCCCC/C=C\CCCCCCCC(=O)OC[C@@H](O)COP(=O)([O-])[O-].CC(C)(COP(=O)([O-])OP(=O)([O-])OC[C@H]1O[C@@H](N2C=NC3=C2N=CN=C3N)[C@H](O)[C@@H]1OP(=O)([O-])[O-])[C@@H](O)C(=O)NCCC(=O)NCCS
Status: approved, chemically balanced.

Enzymes curated in Swiss-Prot (17 proteins, 10 organisms):
- Homo sapiens (Human): GPAT3, Glycerol-3-phosphate acyltransferase 3 (Q53EU6; physiological direction left-to-right; experimental; PMID:17170135); GPAT4, Glycerol-3-phosphate acyltransferase 4 (Q86UL3; physiological direction left-to-right; experimental; PMID:18238778); GPAM, Glycerol-3-phosphate acyltransferase 1, mitochondrial (Q9HCL2; physiological direction left-to-right; experimental; PMID:18238778, PMID:36522428)
- Mus musculus (Mouse): Gpam, Glycerol-3-phosphate acyltransferase 1, mitochondrial (Q61586; physiological direction left-to-right; by similarity); Gpat3, Glycerol-3-phosphate acyltransferase 3 (Q8C0N2; physiological direction left-to-right; experimental; PMID:11003606); Gpat4, Glycerol-3-phosphate acyltransferase 4 (Q8K2C8; physiological direction left-to-right; by similarity)
- Saccharomyces cerevisiae (strain ATCC 204508 / S288c) (Baker's yeast): SCT1, Glycerol-3-phosphate O-acyltransferase 1 (P32784; physiological direction left-to-right; experimental; PMID:11544256); GPT2, Glycerol-3-phosphate O-acyltransferase 2 (P36148; physiological direction left-to-right; experimental; PMID:11544256)
- Bos taurus (Bovine): GPAT4, Glycerol-3-phosphate acyltransferase 4 (A3FPG8; physiological direction left-to-right; by similarity); GPAM, Glycerol-3-phosphate acyltransferase 1, mitochondrial (Q5GJ77; physiological direction left-to-right; by similarity)
- Danio rerio (Zebrafish) (Brachydanio rerio): gpat3, Glycerol-3-phosphate acyltransferase 3 (Q6DG38; physiological direction left-to-right; by similarity)
- Gallus gallus (Chicken): GPAT3, Glycerol-3-phosphate acyltransferase 3 (Q5ZLL8; physiological direction left-to-right; by similarity)
- Pongo abelii (Sumatran orangutan) (Pongo pygmaeus abelii): GPAT4, Glycerol-3-phosphate acyltransferase 4 (Q5R6J7; physiological direction left-to-right; by similarity)
- Rattus norvegicus (Rat): Gpam, Glycerol-3-phosphate acyltransferase 1, mitochondrial (P97564; physiological direction left-to-right; by similarity); Gpat3, Glycerol-3-phosphate acyltransferase 3 (Q4V8J4; physiological direction left-to-right; by similarity)
- Sus scrofa (Pig): GPAM, Glycerol-3-phosphate acyltransferase 1, mitochondrial (F1S5L4; physiological direction left-to-right; by similarity)
- Xenopus laevis (African clawed frog): gpat3, Glycerol-3-phosphate acyltransferase 3 (Q68F37; physiological direction left-to-right; by similarity)

Literature: PMID:17170135, PMID:18238778, PMID:11544256

These participants make up RHEA:37199: sn-glycerol 3-phosphate + (9Z)-octadecenoyl-CoA = 1-(9Z-octadecenoyl)-sn-glycero-3-phosphate + CoA
Gene Ontology function: GO:0004366 glycerol-3-phosphate O-acyltransferase activity
Specific form of: sn-glycerol 3-phosphate + an acyl-CoA = a 1-acyl-sn-glycero-3-phosphate + CoA (RHEA:15325)
